Relations of Homo sapiens TRAV8-5 in Comparative Toxicogenomics Database, through Pathway Commons

TRAV8-5 is affected by N-Nitrosopyrrolidine [PMID 32234424]; O-methyleugenol [PMID 32234424]; benzo[a]pyrene [PMID 32234424].